3,5-dimethylcyclohexanamine + NADP(+) + H2O = 3,5-dimethylcyclohexanone + NH4(+) + NADPH + H(+)
Rhea reaction RHEA:77051

Left side:
- 3,5-dimethylcyclohexanamine [3,5-dimethylcyclohexan-1-aminium]: CHEBI:195510; formula C8H18N, charge 1; SMILES CC1CC(C)CC([NH3+])C1
- NADP(+) [NADP(3−)]: CHEBI:58349; formula C21H25N7O17P3, charge -3; SMILES NC(=O)c1ccc[n+]([C@@H]2O[C@H](COP(=O)([O-])OP(=O)([O-])OC[C@H]3O[C@@H](n4cnc5c(N)ncnc54)[C@H](OP(=O)([O-])[O-])[C@@H]3O)[C@@H](O)[C@H]2O)c1
- H2O [water]: CHEBI:15377; formula H2O, charge 0; SMILES O
Right side:
- 3,5-dimethylcyclohexanone: CHEBI:195509; formula C8H14O, charge 0; SMILES CC1CC(=O)CC(C)C1
- NH4(+) [ammonium]: CHEBI:28938; formula H4N, charge 1; SMILES [NH4+]
- NADPH [NADPH(4−)]: CHEBI:57783; formula C21H26N7O17P3, charge -4; SMILES NC(=O)C1=CN([C@@H]2O[C@H](COP(=O)([O-])OP(=O)([O-])OC[C@H]3O[C@@H](n4cnc5c(N)ncnc54)[C@H](OP(=O)([O-])[O-])[C@@H]3O)[C@@H](O)[C@H]2O)C=CC1
- H(+) [hydron]: CHEBI:15378; formula H, charge 1; SMILES [H+]
Reaction SMILES (left to right): CC1CC(C)CC([NH3+])C1.NC(=O)C1=CC=C[N+]([C@@H]2O[C@H](COP(=O)([O-])OP(=O)([O-])OC[C@H]3O[C@@H](N4C=NC5=C4N=CN=C5N)[C@H](OP(=O)([O-])[O-])[C@@H]3O)[C@@H](O)[C@H]2O)=C1.[H]O[H]>>CC1CC(=O)CC(C)C1.[H][N+]([H])([H])[H].NC(=O)C1=CN([C@@H]2O[C@H](COP(=O)([O-])OP(=O)([O-])OC[C@H]3O[C@@H](N4C=NC5=C4N=CN=C5N)[C@H](OP(=O)([O-])[O-])[C@@H]3O)[C@@H](O)[C@H]2O)C=CC1.[H+]
Status: approved, chemically balanced.
Comment: Published in: Mayol, O., Bastard, K., Beloti, L., Frese, A., Turkenburg, J.P., Petit, J.L., Mariage, A., Debard, A., Pellouin, V., Perret, A., de Berardinis, V., Zaparucha, A., Grogan, G. and Vergne-Vaxelaire, C. A family of native amine dehydrogenases for the asymmetric reductive amination of ketones. Nature Catalysis 2 (2019) 324–333. DOI:10.1038/s41929-019-0249-z
